Relations of Homo sapiens MED31 in Comparative Toxicogenomics Database, through Pathway Commons
Gene-to-gene relations here were derived automatically, often by joining two papers through a shared chemical. They need not mean that one gene acts on the other.

MED31 has its state changed by ABCB1 [PMID 25728017, 28903495]; ALAD [PMID 16341691, 19515364, 20510440, 28903495, 30025905, 30081045]; ALDH2 [PMID 28212632, 28903495]; BACH1 [PMID 28903495, 36096218]; GCLM [PMID 25728017, 28903495]; GSTT1 [PMID 25728017, 28903495]; HECTD4 [PMID 28212632, 28903495]; MT2A [PMID 22005883, 28903495]; MYL2 [PMID 28212632, 28903495]; SLC11A2 [PMID 25483413, 28903495]; SLC4A7 [PMID 17687451, 28903495]; STIM1 [PMID 24953315, 28903495]; TRPC1 [PMID 24953315, 28903495]; VDR [PMID 19515364, 20692022, 23433214, 28903495].
MED31 is affected by 2,2',5,5'-tetrachlorobiphenyl [PMID 36804509]; Vincristine [PMID 23649840]; alpha phellandrene [PMID 25075043]; aristolochic acid A [PMID 33212167]; benzo[a]pyrene [PMID 27901495]; carbamazepine [PMID 24752500]; cyclosporin A [PMID 25562108]; diclofenac [PMID 24752500]; dicrotophos [PMID 28302478]; doxorubicin [PMID 29803840]; formaldehyde [PMID 20655997]; lead(0) [PMID 28903495]; leflunomide [PMID 28988120]; niclosamide [PMID 36318118]; ozone [PMID 35430440]; paracetamol [PMID 21420995, 33387578]; rotenone [PMID 29955902]; sodium arsenite [PMID 28595984, 29361514, 34032870]; valproic acid [PMID 23179753, 24383497, 25979313].